Organism: Clostridium subterminale

Member: L-lysine 2,3-aminomutase, gene kamA, UniProt Q9XBQ8, EC 5.4.3.2
  L-lysine = (3S)-3,6-diaminohexanoate [RHEA:19177] PMID:5438361
  Cofactors: [4Fe-4S] cluster, pyridoxal 5'-phosphate, Co(2+), Zn(2+)
  Regulation: The enzyme is activated by S-adenosyl-methionine. Activity is dependent on the levels of Fe(2+), S(2-) and Co(2+). Activity is stimulated by addition of EDTA. S-adenosylhomocysteine competitively inhibits the activity whereas 5'-methylthioadenosine is not inhibitory in the presence of S-adenosylmethionine. Competitively inhibited by 4-thialysine. Inhibited by sodium borohydride (1 mM) when added with 2 mM dithionate. Moderately inhibited by beta-mercaptoethanol (30 mM) along with dithionate. Higher concentrations of Fe(2+) partially inhibit the activity and Co(2+) at 1 mM is a strong inhibitor. Hydroxylamine, isonicotinic acid hydrazide inhibit effectively, in addition, hydrazine, D-penicillamine and D-cycloserine are also inhibitory at high concentrations.

Pathway: L-lysine degradation via acetate pathway (amino-acid degradation) in Clostridium subterminale.
